Htr1e
Organism: Mus musculus

Ligands in cell-cell communication lists:
5HT (made or released through Tph1+Tph2+Ddc+Slc18a1+Slc18a2): listed by NeuronChatDB; Neurotransmitter
Tph1+Slc18a1: listed by CellChatDB v2; 5-HT signalling; non-protein signaling; PMID 23328530
Tph1+Slc18a2: listed by CellChatDB v2; 5-HT signalling; non-protein signaling; PMID 23328530
Tph1+Slc6a4: listed by CellChatDB v2; 5-HT signalling; non-protein signaling; PMID 23328530
Tph2+Slc18a1: listed by CellChatDB v2; 5-HT signalling; non-protein signaling; PMID 23328530
Tph2+Slc18a2: listed by CellChatDB v2; 5-HT signalling; non-protein signaling; PMID 23328530
Tph2+Slc6a4: listed by CellChatDB v2; 5-HT signalling; non-protein signaling; PMID 23328530